Relations of Homo sapiens TRIP13 in PhosphoSitePlus, through Pathway Commons

TRIP13 has its phosphorylation controlled by EGFR [PMID 15592455, 25171405, 32860853, 34111559].